MNXR177788: RXN1F-443.c

Reaction: dTDP-beta-L-rhamnose (MNXM1106112) + kaempferol 3-O-beta-D-glucoside (MNXM1371610) = kaempferol 3-O-beta-D-glucopyranosyl-7-O-alpha-L-rhamnopyranoside (MNXM1370944) + dTDP (MNXM152)
Mass and charge balanced.
Compounds:
- dTDP-beta-L-rhamnose (MNXM1106112; chebi:57510), C16H24N2O15P2, charge -2, SMILES CC1=CN([C@H]2C[C@H](O)[C@@H](COP(=O)([O-])OP(=O)([O-])O[C@H]3O[C@@H](C)[C@H](O)[C@@H](O)[C@H]3O)O2)C(=O)NC1=O
- kaempferol 3-O-beta-D-glucoside (MNXM1371610; chebi:169942), C21H19O11, charge -1, SMILES O=C1C(O[C@@H]2O[C@H](CO)[C@@H](O)[C@H](O)[C@H]2O)=C(C2=CC=C(O)C=C2)OC2=C1C(O)=CC([O-])=C2
- kaempferol 3-O-beta-D-glucopyranosyl-7-O-alpha-L-rhamnopyranoside (MNXM1370944; chebi:68882), C27H30O15, charge 0, SMILES C[C@@H]1O[C@@H](OC2=CC(O)=C3C(=O)C(O[C@@H]4O[C@H](CO)[C@@H](O)[C@H](O)[C@H]4O)=C(C4=CC=C(O)C=C4)OC3=C2)[C@H](O)[C@H](O)[C@H]1O
- dTDP (MNXM152; chebi:58369), C10H13N2O11P2, charge -3, SMILES CC1=CN([C@H]2C[C@H](O)[C@@H](COP(=O)([O-])OP(=O)([O-])[O-])O2)C(=O)NC1=O
EC numbers: 2.4.1.-

The same reaction in each source database:
- ModelSEED rxn26521 (RXN1F-443.c): H+ + dTDP-rhamnose + Kaempferol 3-O-glucoside = dTDP + kaempferol-3-O-glucopyranoside-7-O-rhamnopyranoside
